Relations of Homo sapiens USP17L20 in Comparative Toxicogenomics Database, through Pathway Commons

USP17L20 is affected by methylisothiazolinone [PMID 31629900].